Pathway figure: Regulation of cell metabolism by proto-oncogenes and tumour suppressors
Paper: A metabolic perspective of Peto's paradox and cancer. Chi V. Dang. Philos Trans R Soc Lond B Biol Sci. 2015 Jul 19;370(1673):20140223. PMC4581028, F1
Automatic matches of the figure's words to Homo sapiens gene names (unchecked): PTEN, RHEB, TSC2, MDM2, MYC, TP53

Caption: Regulation of cell metabolism by proto-oncogenes and tumour suppressors. The diagram depicts growth factor receptor activation and the cascade of events that results in nutrient uptake for biomass accumulation, energy and reductive power production. The PI3K and RAS-RAF-MEK pathways are shown signalling downstream, resulting in mTOR activation and transcriptional responses, such as the path towards Myc activation. Proto-oncogenes are highlighted in green, whereas tumour suppressors are in red. Note that the mitochondrion is a key respiratory and biosynthetic organelle, from which intermediates provide the building blocks for protein, nucleic acid and lipid synthesis. The KEAP1-NRF2 pathway is shown to be activated by KEAP1 inactivation by ROS, which is a key metabolic by-product. The overarching use of oxygen is depicted with the generation of heat and ROS.
